Organism: Homo sapiens

Complexes listed under this subunit:
1. [this subunit] x5 [PDB; PDB:6hkw, PDB:6mky]

Subunit: PPP1R7